# Protein SPA2 (SPA2, UniProt P23201)

Organism: Saccharomyces cerevisiae S288C

## Regulation
Protein SPA2 activates (+) MAP kinase kinase MKK1/SSP32
Protein SPA2 activates (+) MAP kinase kinase MKK2/SSP33
Protein SPA2 activates (+) Mitogen-activated protein kinase SLT2/MPK1

## Function
Component of the polarisome; functions in actin cytoskeletal organization during polarized growth; acts as a scaffold for Mkk1p and Mpk1p cell wall integrity signaling components; potential Cdc28p substrate; coding sequence contains length polymorphisms in different strains; SPA2 has a paralog, SPH1, that arose from the whole genome duplication. - Yeast Genome